Tetrahydrofolate interconversion: steps and enzymes across species

Class: One-carbon metabolism. Curated in 882 organisms.

Members:
- Bifunctional protein FolD (EC 1.5.1.5, 3.5.4.9), 721 proteins: (6R)-5,10-methylene-5,6,7,8-tetrahydrofolate + NADP(+) = (6R)-5,10-methenyltetrahydrofolate + NADPH; (6R)-5,10-methenyltetrahydrofolate + H2O = (6R)-10-formyltetrahydrofolate + H(+)
- Serine hydroxymethyltransferase (EC 2.1.2.1), 681 proteins: (6R)-5,10-methylene-5,6,7,8-tetrahydrofolate + glycine + H2O = (6S)-5,6,7,8-tetrahydrofolate + L-serine
- Formate--tetrahydrofolate ligase (EC 6.3.4.3), 269 proteins: (6S)-5,6,7,8-tetrahydrofolate + formate + ATP = (6R)-10-formyltetrahydrofolate + ADP + phosphate
- Bifunctional protein FolD 2 (EC 1.5.1.5, 3.5.4.9), 38 proteins: (6R)-5,10-methylene-5,6,7,8-tetrahydrofolate + NADP(+) = (6R)-5,10-methenyltetrahydrofolate + NADPH; (6R)-5,10-methenyltetrahydrofolate + H2O = (6R)-10-formyltetrahydrofolate + H(+)
- Bifunctional protein FolD 1 (EC 1.5.1.5, 3.5.4.9), 36 proteins: (6R)-5,10-methylene-5,6,7,8-tetrahydrofolate + NADP(+) = (6R)-5,10-methenyltetrahydrofolate + NADPH; (6R)-5,10-methenyltetrahydrofolate + H2O = (6R)-10-formyltetrahydrofolate + H(+)
- Serine hydroxymethyltransferase 1 (EC 2.1.2.1), 35 proteins: (6R)-5,10-methylene-5,6,7,8-tetrahydrofolate + glycine + H2O = (6S)-5,6,7,8-tetrahydrofolate + L-serine
- Serine hydroxymethyltransferase 2 (EC 2.1.2.1), 35 proteins: (6R)-5,10-methylene-5,6,7,8-tetrahydrofolate + glycine + H2O = (6S)-5,6,7,8-tetrahydrofolate + L-serine
- Formate--tetrahydrofolate ligase 1 (EC 6.3.4.3), 15 proteins: (6S)-5,6,7,8-tetrahydrofolate + formate + ATP = (6R)-10-formyltetrahydrofolate + ADP + phosphate
- Formate--tetrahydrofolate ligase 2 (EC 6.3.4.3), 15 proteins: (6S)-5,6,7,8-tetrahydrofolate + formate + ATP = (6R)-10-formyltetrahydrofolate + ADP + phosphate
- Serine hydroxymethyltransferase, cytosolic (EC 2.1.2.1), 13 proteins: (6R)-5,10-methylene-5,6,7,8-tetrahydrofolate + glycine + H2O = (6S)-5,6,7,8-tetrahydrofolate + L-serine
- 5,10-methylenetetrahydrofolate reductase (EC 1.5.1.54), 12 proteins: (6S)-5-methyl-5,6,7,8-tetrahydrofolate + NAD(+) = (6R)-5,10-methylene-5,6,7,8-tetrahydrofolate + NADH + H(+)
- Serine hydroxymethyltransferase, mitochondrial (EC 2.1.2.1), 12 proteins: (6R)-5,10-methylene-5,6,7,8-tetrahydrofolate + glycine + H2O = (6S)-5,6,7,8-tetrahydrofolate + L-serine
- C-1-tetrahydrofolate synthase, cytoplasmic (EC 1.5.1.5, 3.5.4.9, 6.3.4.3), 8 proteins: (6R)-5,10-methylene-5,6,7,8-tetrahydrofolate + NADP(+) = (6R)-5,10-methenyltetrahydrofolate + NADPH; (6R)-5,10-methenyltetrahydrofolate + H2O = (6R)-10-formyltetrahydrofolate + H(+); (6S)-5,6,7,8-tetrahydrofolate + formate + ATP = (6R)-10-formyltetrahydrofolate + ADP + phosphate
- Probable serine hydroxymethyltransferase (EC 2.1.2.1), 5 proteins: (6R)-5,10-methylene-5,6,7,8-tetrahydrofolate + glycine + H2O = (6S)-5,6,7,8-tetrahydrofolate + L-serine
- Methylenetetrahydrofolate reductase (NADPH) (EC 1.5.1.53), 4 proteins: (6S)-5-methyl-5,6,7,8-tetrahydrofolate + NADP(+) = (6R)-5,10-methylene-5,6,7,8-tetrahydrofolate + NADPH + H(+)
- Serine hydroxymethyltransferase 3 (EC 2.1.2.1), 4 proteins: (6R)-5,10-methylene-5,6,7,8-tetrahydrofolate + glycine + H2O = (6S)-5,6,7,8-tetrahydrofolate + L-serine
- Bifunctional protein FolD 3 (EC 1.5.1.5, 3.5.4.9), 4 proteins: (6R)-5,10-methylene-5,6,7,8-tetrahydrofolate + NADP(+) = (6R)-5,10-methenyltetrahydrofolate + NADPH; (6R)-5,10-methenyltetrahydrofolate + H2O = (6R)-10-formyltetrahydrofolate + H(+)
- Bifunctional methylenetetrahydrofolate dehydrogenase/cyclohydrolase 2, mitochondrial (EC 1.5.1.15, 1.5.1.5, 3.5.4.9), 4 proteins: (6R)-5,10-methylene-5,6,7,8-tetrahydrofolate + NAD(+) = (6R)-5,10-methenyltetrahydrofolate + NADH; (6R)-5,10-methenyltetrahydrofolate + H2O = (6R)-10-formyltetrahydrofolate + H(+); (6R)-5,10-methylene-5,6,7,8-tetrahydrofolate + NADP(+) = (6R)-5,10-methenyltetrahydrofolate + NADPH
- 5-formyltetrahydrofolate cyclo-ligase (EC 6.3.3.2), 3 proteins: (6S)-5-formyl-5,6,7,8-tetrahydrofolate + ATP = (6R)-5,10-methenyltetrahydrofolate + ADP + phosphate
- Monofunctional C1-tetrahydrofolate synthase, mitochondrial (EC 6.3.4.3), 3 proteins: (6S)-5,6,7,8-tetrahydrofolate + formate + ATP = (6R)-10-formyltetrahydrofolate + ADP + phosphate
- Glutamate formimidoyltransferase (EC 2.1.2.5, 6.3.3.2), 3 proteins: (6S)-5-formyl-5,6,7,8-tetrahydrofolate + L-glutamate = N-formyl-L-glutamate + (6S)-5,6,7,8-tetrahydrofolate + H(+); 5-formimidoyltetrahydrofolate + L-glutamate = N-formimidoyl-L-glutamate + (6S)-5,6,7,8-tetrahydrofolate; (6S)-5-formyl-5,6,7,8-tetrahydrofolate + ATP = (6R)-5,10-methenyltetrahydrofolate + ADP + phosphate
- 2-methylserine hydroxymethyltransferase (EC 2.1.2.7), 3 proteins: (6R)-5,10-methylene-5,6,7,8-tetrahydrofolate + D-alanine + H2O = 2-methylserine + (6S)-5,6,7,8-tetrahydrofolate
- C-1-tetrahydrofolate synthase, mitochondrial (EC 1.5.1.5, 3.5.4.9, 6.3.4.3), 2 proteins: (6R)-5,10-methylene-5,6,7,8-tetrahydrofolate + NADP(+) = (6R)-5,10-methenyltetrahydrofolate + NADPH; (6R)-5,10-methenyltetrahydrofolate + H2O = (6R)-10-formyltetrahydrofolate + H(+); (6S)-5,6,7,8-tetrahydrofolate + formate + ATP = (6R)-10-formyltetrahydrofolate + ADP + phosphate
- Methylenetetrahydrofolate reductase 2 (EC 1.5.1.53), 2 proteins: (6S)-5-methyl-5,6,7,8-tetrahydrofolate + NADP(+) = (6R)-5,10-methylene-5,6,7,8-tetrahydrofolate + NADPH + H(+)
- Methylenetetrahydrofolate reductase 1 (EC 1.5.1.20), 2 proteins: (6S)-5-methyl-5,6,7,8-tetrahydrofolate + NADP(+) = (6R)-5,10-methylene-5,6,7,8-tetrahydrofolate + NADPH + H(+); (6S)-5-methyl-5,6,7,8-tetrahydrofolate + NAD(+) = (6R)-5,10-methylene-5,6,7,8-tetrahydrofolate + NADH + H(+)
- Methylenetetrahydrofolate dehydrogenase [NAD(+)] (EC 1.5.1.15), 2 proteins: (6R)-5,10-methylene-5,6,7,8-tetrahydrofolate + NAD(+) = (6R)-5,10-methenyltetrahydrofolate + NADH
- Methylenetetrahydrofolate reductase (NADH) 1 (EC 1.5.1.54), 2 proteins: (6S)-5-methyl-5,6,7,8-tetrahydrofolate + NAD(+) = (6R)-5,10-methylene-5,6,7,8-tetrahydrofolate + NADH + H(+)
- Serine hydroxymethyltransferase 1, mitochondrial (EC 2.1.2.1), 2 proteins: (6R)-5,10-methylene-5,6,7,8-tetrahydrofolate + glycine + H2O = (6S)-5,6,7,8-tetrahydrofolate + L-serine
- Serine hydroxymethyltransferase 2, mitochondrial (EC 2.1.2.1), 2 proteins: (6R)-5,10-methylene-5,6,7,8-tetrahydrofolate + glycine + H2O = (6S)-5,6,7,8-tetrahydrofolate + L-serine
- Serine hydroxymethyltransferase 4 (EC 2.1.2.1), 2 proteins: (6R)-5,10-methylene-5,6,7,8-tetrahydrofolate + glycine + H2O = (6S)-5,6,7,8-tetrahydrofolate + L-serine
- Formimidoyltransferase-cyclodeaminase (EC 2.1.2.5, 4.3.1.4), 1 protein: 5-formimidoyltetrahydrofolate + L-glutamate = N-formimidoyl-L-glutamate + (6S)-5,6,7,8-tetrahydrofolate; (6S)-5-formyl-5,6,7,8-tetrahydrofolate + L-glutamate = N-formyl-L-glutamate + (6S)-5,6,7,8-tetrahydrofolate + H(+); 5-formimidoyltetrahydrofolate + 2 H(+) = (6R)-5,10-methenyltetrahydrofolate + NH4(+)
- Probable serine hydroxymethyltransferase, cytosolic (EC 2.1.2.1), 1 protein: (6R)-5,10-methylene-5,6,7,8-tetrahydrofolate + glycine + H2O = (6S)-5,6,7,8-tetrahydrofolate + L-serine
- Bifunctional protein FolD 1, mitochondrial (EC 1.5.1.5, 3.5.4.9), 1 protein: (6R)-5,10-methylene-5,6,7,8-tetrahydrofolate + NADP(+) = (6R)-5,10-methenyltetrahydrofolate + NADPH; (6R)-5,10-methenyltetrahydrofolate + H2O = (6R)-10-formyltetrahydrofolate + H(+)
- Bifunctional protein FolD 3, chloroplastic (EC 1.5.1.5, 3.5.4.9), 1 protein: (6R)-5,10-methylene-5,6,7,8-tetrahydrofolate + NADP(+) = (6R)-5,10-methenyltetrahydrofolate + NADPH; (6R)-5,10-methenyltetrahydrofolate + H2O = (6R)-10-formyltetrahydrofolate + H(+)
- Bifunctional protein FolD 4, chloroplastic (EC 1.5.1.5, 3.5.4.9), 1 protein: (6R)-5,10-methylene-5,6,7,8-tetrahydrofolate + NADP(+) = (6R)-5,10-methenyltetrahydrofolate + NADPH; (6R)-5,10-methenyltetrahydrofolate + H2O = (6R)-10-formyltetrahydrofolate + H(+)
- Formiminotransferase cyclodeaminase-like protein (EC 2.1.2.5), 1 protein: (6S)-5-formyl-5,6,7,8-tetrahydrofolate + L-glutamate = N-formyl-L-glutamate + (6S)-5,6,7,8-tetrahydrofolate + H(+); 5-formimidoyltetrahydrofolate + L-glutamate = N-formimidoyl-L-glutamate + (6S)-5,6,7,8-tetrahydrofolate
- Methylenetetrahydrofolate reductase (NADH) 2 (EC 1.5.1.54), 1 protein: (6S)-5-methyl-5,6,7,8-tetrahydrofolate + NAD(+) = (6R)-5,10-methylene-5,6,7,8-tetrahydrofolate + NADH + H(+)
- Serine hydroxymethyltransferase 3, chloroplastic (EC 2.1.2.1), 1 protein: (6R)-5,10-methylene-5,6,7,8-tetrahydrofolate + glycine + H2O = (6S)-5,6,7,8-tetrahydrofolate + L-serine
- Serine hydroxymethyltransferase 5 (EC 2.1.2.1), 1 protein: (6R)-5,10-methylene-5,6,7,8-tetrahydrofolate + glycine + H2O = (6S)-5,6,7,8-tetrahydrofolate + L-serine
- Serine hydroxymethyltransferase 6 (EC 2.1.2.1), 1 protein: (6R)-5,10-methylene-5,6,7,8-tetrahydrofolate + glycine + H2O = (6S)-5,6,7,8-tetrahydrofolate + L-serine
- Serine hydroxymethyltransferase 7 (EC 2.1.2.1), 1 protein: (6R)-5,10-methylene-5,6,7,8-tetrahydrofolate + glycine + H2O = (6S)-5,6,7,8-tetrahydrofolate + L-serine
- Formate--tetrahydrofolate ligase 3 (EC 6.3.4.3), 1 protein: (6S)-5,6,7,8-tetrahydrofolate + formate + ATP = (6R)-10-formyltetrahydrofolate + ADP + phosphate
- Bifunctional protein FolD 1/3 (EC 1.5.1.5, 3.5.4.9), 1 protein: (6R)-5,10-methylene-5,6,7,8-tetrahydrofolate + NADP(+) = (6R)-5,10-methenyltetrahydrofolate + NADPH; (6R)-5,10-methenyltetrahydrofolate + H2O = (6R)-10-formyltetrahydrofolate + H(+)
- Bifunctional homocysteine S-methyltransferase/5,10-methylenetetrahydrofolate reductase (EC 2.1.1.10, 1.5.1.20), 1 protein: S-methyl-L-methionine + L-homocysteine = 2 L-methionine + H(+); (6S)-5-methyl-5,6,7,8-tetrahydrofolate + NADP(+) = (6R)-5,10-methylene-5,6,7,8-tetrahydrofolate + NADPH + H(+); (6S)-5-methyl-5,6,7,8-tetrahydrofolate + NAD(+) = (6R)-5,10-methylene-5,6,7,8-tetrahydrofolate + NADH + H(+)
- Serine hydroxymethyltransferase (EC 2.1.2.1, 4.1.2.48), 1 protein: (6R)-5,10-methylene-5,6,7,8-tetrahydrofolate + glycine + H2O = (6S)-5,6,7,8-tetrahydrofolate + L-serine; L-threonine = acetaldehyde + glycine; L-allo-threonine = acetaldehyde + glycine
- Probable methylenetetrahydrofolate reductase (NADPH) (EC 1.5.1.53), 1 protein: (6S)-5-methyl-5,6,7,8-tetrahydrofolate + NADP(+) = (6R)-5,10-methylene-5,6,7,8-tetrahydrofolate + NADPH + H(+)
- Putative serine hydroxymethyltransferase, mitochondrial (EC 2.1.2.1), 1 protein: (6R)-5,10-methylene-5,6,7,8-tetrahydrofolate + glycine + H2O = (6S)-5,6,7,8-tetrahydrofolate + L-serine
- Probable methylenetetrahydrofolate reductase (NADH) (EC 1.5.1.54), 1 protein: (6S)-5-methyl-5,6,7,8-tetrahydrofolate + NAD(+) = (6R)-5,10-methylene-5,6,7,8-tetrahydrofolate + NADH + H(+)
